(8R,9S)-epoxy-(5Z,11Z,14Z)-eicosatrienoate (cpd37333) in ModelSEED biochemistry

formula C20H31O3, charge -1; SMILES CCCCC/C=C\C/C=C\C[C@@H]1O[C@@H]1C/C=C\CCCC(=O)[O-]; InChIKey DBWQSCSXHFNTMO-QJVNBQAESA-M

Synonyms: (5Z)-7-{(2R,3S)-3-[(2Z,5Z)-undeca-2,5-dien-1-yl]oxiran-2-yl}hept-5-enoate; (8R,9S)-EpETrE(1-); (8R,9S)-epoxy-(5Z,11Z,14Z)-icosatrienoate; 8(R),9(S)-EET(1-)

ChEBI 131975

Formed in:
- O2 + Arachidonate + reduced [NADPH--hemoprotein reductase] <=> H2O + H+ + (8R,9S)-epoxy-(5Z,11Z,14Z)-eicosatrienoate + oxidized [NADPH--hemoprotein reductase] (rxn52854)
Consumed in:
- H2O + (8R,9S)-epoxy-(5Z,11Z,14Z)-eicosatrienoate <=> (8S,9S)-dihydroxy-(5Z,11Z,14Z)-eicosatrienoate (rxn53618)
- H2O + (8R,9S)-epoxy-(5Z,11Z,14Z)-eicosatrienoate <=> (8R,9R)-dihydroxy-(5Z,11Z,14Z)-eicosatrienoate (rxn53619)